KPNA1
Organism: Homo sapiens

Complexes listed under this subunit:
- TERT, KPNA1 [PDB; PDB:4b18]
- SOX2, KPNA1 [PDB; PDB:6wx9]
- KPNA3, KPNA1 [KEGG-MEDICUS]